Caption: Proposed model. Inhibition of PIP4Ks by a131 or a166 arrests normal cells at the G1/S phase of the cell cycle by suppressing the PI3K/Akt/mTOR signaling pathway via transcriptional upregulation of PIK3IP1 (a, top). This cell cycle arrest is reversible after drug removal (a, bottom). In contrast, mutation or activation of the Ras/Raf/MEK/ERK pathway in cancer cells promotes positive cross-talk with the PI3K/Akt/mTOR pathway by negative transcriptional regulation of PIK3IP1, which allows cancer cells to bypass a131-induced growth arrest at the G1/S phase of the cell cycle, but subsequently leads cancer cells to a131-induced mitotic catastrophe and cell death. However, it is important to note that the mitotic targets of a131 remain unidentified b. Pretreatment with a166 protects normal cells from chemotherapeutic toxicity by arresting normal cells at the G1/S phase of the cell cycle c. In contrast, mutation or activation of the Ras/Raf/MEK/ERK pathway in cancer cells bypasses the growth arrest, leading to cell death caused by chemotherapeutic drugs (Eto, etoposide; PTX, paclitaxel) and a159 d. Of note, this Ras˧PIK3IP1˧PI3K signaling network identified in this study may contribute to “oncogene collaboration” of the Ras and PI3K pathways for cancer cell growth and proliferation
Paper: Dual blockade of the lipid kinase PIP4Ks and mitotic pathways leads to cancer-selective lethality. Mayumi Kitagawa, et al. Nat Commun. 2017;8:2200. PMC5736559, F6
Pathway figure: Proposed model
